Relations between molecules in a Homo sapiens pathway from NCI Pathway Interaction Database.
These relations were computed from reaction records, so a cited paper may support only one of the underlying steps.

- GTP affects ADCY1, ADCY2, ADCY3, ADCY4, ADCY5, ADCY6, ADCY7, ADCY8, ADCY9 [PMID 1319997, 10578131].
- 3',5'-cyclic AMP affects PRKACA [PMID 17369818, 18784251, 18799465].
- GNAL changes the state of ADCY1, ADCY2, ADCY3, ADCY4, ADCY5, ADCY6, ADCY7, ADCY8, ADCY9 [PMID 1319997, 10578131]; PRKACA [PMID 1677768, 2001286, 2114169, 3104109, 6328915, 7589461 and 25 more]; PRKACB [PMID 1677768, 2001286, 2114169, 3104109, 6328915, 7589461 and 24 more]; PRKAR1A, PRKAR1B [PMID 1677768, 2001286, 2114169, 3104109, 6328915, 7589461 and 27 more]; RPS6KB1 [PMID 1614535, 7528328, 7760801, 9162082, 12724320]; SGK1 [PMID 11096081, 12724320].
- GNAS changes the state of ADCY1, ADCY2, ADCY3, ADCY4, ADCY5, ADCY6, ADCY7, ADCY8, ADCY9 [PMID 1319997, 10578131]; PRKACA [PMID 1677768, 2001286, 2114169, 3104109, 6328915, 7589461 and 24 more]; PRKACB [PMID 1677768, 2001286, 2114169, 3104109, 6328915, 7589461 and 23 more]; PRKAR1A, PRKAR1B [PMID 1677768, 2001286, 2114169, 3104109, 6328915, 7589461 and 26 more]; RPS6KB1 [PMID 1614535, 7528328, 7760801, 9162082, 12724320]; SGK1 [PMID 11096081, 12724320].
- LPAR4 changes the state of GNAL, GNAS [PMID 16543818]; RPS6KA5 [PMID 12763014].
- PRKCE changes the state of ADCY1, ADCY2, ADCY3, ADCY4, ADCY5, ADCY6, ADCY7, ADCY8, ADCY9 [PMID 1319997, 10578131].
- PRKACA controls phosphorylation of CREB1 [PMID 1545823, 2052361, 2573431, 7551568, 7608156, 7798217 and 138 more].
- RPS6KA5 controls phosphorylation of CREB1 [PMID 1545823, 2052361, 2573431, 7551568, 7608156, 7798217 and 137 more].
- GNAL controls production of 3',5'-cyclic AMP [PMID 12724320, 15598656].
- GNAS controls production of 3',5'-cyclic AMP [PMID 11895442, 12724320, 15598656].

Genes (21): ADCY1, ADCY2, ADCY3, ADCY4, ADCY5, ADCY6, ADCY7, ADCY8, ADCY9, CREB1, GNAL, GNAS, LPAR4, PRKACA, PRKACB, PRKAR1A, PRKAR1B, PRKCE, RPS6KA5, RPS6KB1, SGK1
Small molecules (2): 3',5'-cyclic AMP; GTP

Pathway: LPA4-mediated signaling events